A drug

Properties:
- Formula: C12H16N2O3
- Exact mass: 236.1161
- Mol weight: 236.27

Efficacy:
- Sedative-hypnotic

Interactions:
- Drug interaction

Class:
- Neuropsychiatric agent
- DG01837  Barbiturate sedative-hypnotics

This drug is Cyclobarbital (INN).
KEGG drug D07323

Classification:
- Anatomical Therapeutic Chemical (ATC) classification > N NERVOUS SYSTEM > N05 PSYCHOLEPTICS > N05C HYPNOTICS AND SEDATIVES > N05CA Barbiturates, plain > N05CA10 Cyclobarbital
- Drug groups > Neuropsychiatric agent > DG01837  Barbiturate sedative-hypnotics > DG00918  Cyclobarbital
- Narcotics and psychotropics in Japan [br08308.html] > Psychotropics by Cabinet order Article 3 (78 substances)

Comment:
- Barbiturates
- ATC code: N05CA10
- Chemical structure group: DG00918

Cross-references:
- CAS: 52-31-3
- PubChem: 51091660
- LigandBox: D07323
- NIKKAJI: J8.597I
